Compound: (+)-Demethoxyaschantin
KEGG compound C17844

## Properties
Formula: C21H22O6
Exact mass: 370.1416
Mol weight: 370.39

## Cross-references
CAS: 36150-23-9
PubChem: 163311848
KNApSAcK: C00000643
